SCARF2 (scavenger receptor class F, member 2)
Signalling relations curated in SPIKE. Organism: Homo sapiens.

- Interacts with: SLK [PMID 17474147]; GRB2 [PMID 17474147]; NCK1 [PMID 17474147]; ABL1 [PMID 17474147]; MTTP [PMID 17474147]; FYN [PMID 17474147]